Operon: ybdK
Organism: Escherichia coli K-12 MG1655
Source: RegulonDB 14.5
Location: 606265-607383, reverse strand
Promoter sequences: the transcription start is the capital letter

Genes in order:
1. ybdK (b0581): putative glutamate—cysteine ligase 2

Transcription units:
- ybdK; activated by ppGpp, Nac; repressed by Nac. Weak evidence.
